Pathway figure: RANK/RANKL pathway
Paper: Combination Therapy and Nanoparticulate Systems: Smart Approaches for the Effective Treatment of Breast Cancer. Shivaprasad Gadag, et al. Pharmaceutics. 2020 Jun;12(6):524. PMC7355786, F4
Possible Homo sapiens genes, matched automatically to the figure's text: TNFSF11, TNFRSF11A, NFKB1, NFKB2, REL, RELA, RELB, MAPK3, MAPK1, MAPK14, MAPK11, MAPK13, MAPK12, MAPK8, MAPK9, MAPK10

Caption: Schematic representation of the RANK/RANKL pathway. Pathways activated by RANK-RANKL signaling and downstream targets. ERK = extracellular signal-related kinases; JNK = cJun amino-terminal kinases; NF-κB = nuclear factor κB; PI3K = phosphoinositide 3-kinase; RANK = receptor activator of nuclear factor κB; RANKL = receptor activator of nuclear factor κB ligand; TRAF = TNF receptor-associated factor.
